A compound

Properties
- Formula: C11H18O9
- Exact mass: 294.0951
- Mol weight: 294.2552

Reactions
- this compound <=> Tulipalin B + D-Glucose (R11215, EC 4.2.99.23)

Name of this compound: 6-Tuliposide B
KEGG compound C21186
Also called: 6-O-[(3S)-3,4-Dihydroxy-2-methylenebutanoyl]-D-glucose

Cross-references
- PubChem: 315431309
